Pathway figure: Gene Ontology and Kyoto Encyclopedia of Genes and Genomes pathway display transcripts in cell cycle pathway
Paper: Changes in gene expression associated with oocyte meiosis after Obox4 RNAi. Hyun-Seo Lee, et al. Clin Exp Reprod Med. 2011 Jun;38(2):68-74. PMC3283059, F4
Automatic matches of the figure's words to Homo sapiens gene names (unchecked): RAD21, E2F4, SMAD2, SMAD3, SMAD4, SKP2, APC, CDC20, BUB1, PCNA, CDC6, MYT1, E2F1, DBF4
Automatic matches of the figure's words to Mus musculus gene names (unchecked): Rad21, E2f4, Smad2, Smad3, Smad4, Mp, Esp1, Skp2, te, Apc, Cdc20, Bub1, Pcna, tp, Cdk2, Cdc6, Myt1, E2f1, Dbf4

Caption: Gene Ontology and Kyoto Encyclopedia of Genes and Genomes pathway display transcripts in cell cycle pathway. Selected genes are presented in bold characters in a small box and their expression was confirmed by real-time reverse transcription-polymerase chain reaction. Rad21 encodes cohesin, esp1 encodes separin, and PTTG encodes securin []. Cdc20, cell-division cycle 20; APC1, anaphase-promoting complex; PTTG, pituitary tumor-transforming gene 1; Espl, extra spindle poles-like; Rad21, cohesin.
